Organism: Bacillus subtilis 168
Source: DBTBS 4.1

Genes
Genes Synonyms Direction Genome position Function COG ID
ntdA
- 1128286..1129611 COG0399M
ntdB
- 1127466..1128314 COG0561R
ntdC
- 1126400..1127452 COG0673R
glcP yhjI - 1125123..1126328 COG0738G

Operon evidence: Northern blotting (3.2 kb and weak 4.5 kb transcripts)
Reference: Inaoka T, et al. (2007)

Promoters

Binding factor Regulation Location Absolute position Binding seq.(cis-element) Experimental evidence
SigA Promoter -50:+10 1129644..1129703 CTTAAAAAAGTTGTTGACATGTTACCGATTTCAGAAACTAGGATAAATTTGTAATAAATT Inaoka T, et al. (2004): PE
YhjM Positive ND ND ND Inaoka T, et al. (2004): RG

Terminator

Terminator sequence Absolute position Position from stop codon Free energy [kcal/mol] Downstream of
TGAAAAAGATAGAAACAAAGCGAAAAACACGCACCGCAGTGCGTGTTTTTTATTTAAAAA
                           >>>>>>>    <<<<<<<
1124970..1124987
136..153
-12.2
glcP
GAGAGAAGTTACTAAAAAAGCAGGAATTTACTTTCCTGCTTTTTCATATAGGGG
                   >>>>>>>      <<<<<<<
1126352..1126371
29..48
-11.6
ntdC

Regulated operon: ntdABC-glcP
